EC 3.2.1.25: beta-mannosidase

Other names: mannanase; mannase
Class: Hydrolases (EC 3.-.-.-) > Glycosylases (EC 3.2.-.-) > Glycosidases, i.e. enzymes hydrolyzing O- and S-glycosyl compounds (EC 3.2.1.-)
Reaction catalysed:
- Hydrolysis of terminal, non-reducing beta-D-mannose residues in beta-D-mannosides
Pathways recorded on its proteins:
- Glycan metabolism; N-glycan degradation (26)

Swiss-Prot proteins (27 in 18 organisms):
- Aspergillus aculeatus: mndA (O74168)
- Aspergillus clavatus (strain ATCC 1007 / CBS 513.65 / DSM 816 / NCTC 3887 / NRRL 1 / QM 1276 / 107): mndA (A1CTM5), mndB (A1CGA8)
- Aspergillus fischeri (strain ATCC 1020 / DSM 3700 / CBS 544.65 / FGSC A1164 / JCM 1740 / NRRL 181 / WB 181) (Neosartorya fischeri): mndA (A1DMT2), mndB (A1D911)
- Aspergillus flavus (strain ATCC 200026 / FGSC A1120 / IAM 13836 / NRRL 3357 / JCM 12722 / SRRC 167): mndA (B8NP78), mndB (B8NW36)
- Aspergillus fumigatus (strain ATCC MYA-4609 / CBS 101355 / FGSC A1100 / Af293) (Neosartorya fumigata): mndA (Q4WMS9), mndB (Q4WAH4)
- Aspergillus fumigatus (strain CBS 144.89 / FGSC A1163 / CEA10) (Neosartorya fumigata): mndA (B0Y7S2), mndB (B0YBU9)
- Aspergillus nidulans (strain FGSC A4 / ATCC 38163 / CBS 112.46 / NRRL 194 / M139) (Emericella nidulans): mndA (Q5BCI8), mndB (Q5B7W2)
- Aspergillus niger: mndA (Q9UUZ3)
- Aspergillus niger (strain ATCC MYA-4892 / CBS 513.88 / FGSC A1513): mndA (A2QWU9), mndB (A2QYN2)
- Aspergillus oryzae (strain ATCC 42149 / RIB 40) (Yellow koji mold): mndA (Q2UN00), mndB (Q2TXB7)
- Aspergillus terreus (strain NIH 2624 / FGSC A1156): mndA (Q0CI48), mndB (Q0CCA0)
- Bos taurus (Bovine): MANBA (Q29444)
- Caenorhabditis elegans: C33G3.4 (Q93324)
- Capra hircus (Goat): MANBA (Q95327)
- Homo sapiens (Human): MANBA (O00462)
- Mus musculus (Mouse): Manba (Q8K2I4)
- Rattus norvegicus (Rat): Manba (Q4FZV0)
- Thermothelomyces thermophilus (Myceliophthora thermophila): man9 (I2C092)
